Dysregulated miRNA targeting in insulin/PI3K-AKT signaling
Organism: Mus musculus. WikiPathways WP3855.
Classified as: type 2 diabetes mellitus; regulatory pathway; glucose intolerance

This pathway is modeled after figure 4b from kwon et al. Expression of specific miRNA in Cmah-null mice (mice that develop fasting hyperglycemia, glucose intolerance, and characteristics of type 2 diabetes after being fed a high fat diet) are disregulated, leading to the development of complications. The disregulated miRNA influence the expression of their target genes through interaction with the Insulin signaling and the PI3K/AKT signalling pathways.

How the pathway is wired (the order is not curated; it follows the arrows of the diagram):
1. mmu-miR-155-5p (Mir155) leads to Rheb
2. mmu-miR-155-5p (Mir155) leads to Socs1
3. [Insulin signaling] leads to Rheb
4. [Insulin signaling] leads to Socs1
5. [Insulin signaling] leads to Eif4e2
6. [Insulin signaling] leads to Prkx
7. [Insulin signaling] leads to Crkl
8. [Insulin signaling] leads to Bad
9. [Insulin signaling] leads to Acaca
10. [Insulin signaling] leads to Pik3r1
11. [Insulin signaling] leads to Prkar2a
12. [Insulin signaling] leads to Sos1
13. [Insulin signaling] leads to Pik3r3
14. [Insulin signaling] leads to Fasn
15. [Insulin signaling] leads to Exoc7
16. [Insulin signaling] leads to Mapk3
17. [Insulin signaling] leads to Flot2
18. [Insulin signaling] leads to Raf1
19. [Insulin signaling] leads to Mtor
20. mmu-miR-425-5p leads to Eif4e2
21. mmu-miR-425-5p leads to Prkx
22. mmu-miR-425-5p leads to Crkl
23. mmu-miR-425-5p leads to Bad
24. mmu-miR-425-5p leads to Acaca
25. mmu-miR-425-5p leads to Pik3r1
26. mmu-miR-425-5p leads to Prkar2a
27. mmu-miR-425-5p leads to Sos1
28. mmu-miR-503-5p leads to Cdkn1b
29. mmu-miR-503-5p leads to Ccnd2
30. mmu-miR-503-5p leads to Bcl2
31. [PI3K/AKT signaling] leads to mmu-miR-15a-5p
32. [PI3K/AKT signaling] leads to Cdkn1b
33. [PI3K/AKT signaling] leads to Ccnd2
34. [PI3K/AKT signaling] leads to Bcl2
35. [PI3K/AKT signaling] leads to Col3a1
36. [PI3K/AKT signaling] leads to Col1a1
37. [PI3K/AKT signaling] leads to Col1a2
38. [PI3K/AKT signaling] leads to Col5a3
39. [PI3K/AKT signaling] leads to Bcl2l11
40. [PI3K/AKT signaling] leads to Col4a2
41. mmu-miR-15a-5p leads to Acaca
42. mmu-miR-15a-5p leads to Pik3r1
43. mmu-miR-15a-5p leads to Sos1
44. mmu-miR-15a-5p leads to Pik3r3
45. mmu-miR-15a-5p leads to Fasn
46. mmu-miR-15a-5p leads to Exoc7
47. mmu-miR-15a-5p leads to Mapk3
48. mmu-miR-15a-5p leads to Flot2
49. mmu-miR-15a-5p leads to Raf1
50. mmu-miR-15a-5p leads to Mtor
51. mmu-miR-16-5p leads to Ccnd2
52. mmu-miR-16-5p leads to Bcl2
53. mmu-miR-29b-3p leads to Col3a1
54. mmu-miR-29b-3p leads to Col1a1
55. mmu-miR-29b-3p leads to Col1a2
56. mmu-miR-29b-3p leads to Col5a3
57. mmu-miR-29b-3p leads to Bcl2l11
58. mmu-miR-29b-3p leads to Col4a2
59. mmu-miR-29a-3p leads to Col3a1
60. mmu-miR-29a-3p leads to Col1a1
61. mmu-miR-29a-3p leads to Col1a2

Members (33): Col3a1, Flot2, Col1a2, Ccnd2, Mtor, Col5a3, Sos1, Socs1, Mir155, Fasn, Acaca, Bcl2l11, Eif4e2, Prkx, Crkl, mmu-miR-15a-5p, Col4a2, Mapk3, mmu-miR-29a-3p, mmu-miR-16-5p, Pik3r3, Exoc7, Bcl2, mmu-miR-503-5p, Bad, Pik3r1, Col1a1, mmu-miR-425-5p, Rheb, Cdkn1b, Prkar2a, mmu-miR-29b-3p, Raf1

Linked pathways: PI3K/AKT signaling; Insulin signaling
References:
- Kwon DN et al. (2014) MicroRNA dysregulation in liver and pancreas of CMP-Neu5Ac hydroxylase null mice disrupts insulin/PI3K-AKT signaling. Biomed Res Int. PMID 25243123